Fatty acid methyl esters

SwissLipids class SLM:000501326.
Parent class: Fatty acid esters
Formula: C2H3O2R
SMILES: COC([*])=O
ChEBI: CHEBI:4986
Lipid structures in the class: 5